Reaction: Enzyme-ferric Fe(III) heme-Tryptophan complex (MNXM1100215) = Indoleamine 2,3-dioxygenase (MNXM1137497) + Fe(3+) (MNXM1370984) + heme b (MNXM249) + L-tryptophan (MNXM741553)
Not balanced or not checked.
Compounds:
- Enzyme-ferric Fe(III) heme-Tryptophan complex (MNXM1100215; sabiorkM:31158)
- Indoleamine 2,3-dioxygenase (MNXM1137497; sabiorkM:32238)
- Fe(3+) (MNXM1370984; chebi:29034), Fe, charge 3, SMILES [Fe+3]
- heme b (MNXM249; chebi:60344), C34H30FeN4O4, charge -2, SMILES C=CC1=C(C)C2=CC3=C(C=C)C(C)=C4C=C5C(C)=C(CCC(=O)[O-])C6=[N+]5[Fe-2]5(N7C(=CC1=[N+]25)C(C)=C(CCC(=O)[O-])C7=C6)N43
- L-tryptophan (MNXM741553; chebi:57912), C11H12N2O2, charge 0, SMILES [NH3+][C@@H](CC1=CNC2=C1C=CC=C2)C(=O)[O-]

The same reaction in each source database:
- SABIO-RK: L-Tryptophan + Fe3+ + Heme + Indoleamine 2,3-dioxygenase = Enzyme-ferric Fe(III) heme-Tryptophan complex

Names: indoleamine 2,3-dioxygenase
EC numbers: 1.13.11.52 (indoleamine 2,3-dioxygenase)
Source identifiers: SABIO-RK 15993
MetaNetX MNXR195345
